Pathway figure: Coenzyme M and Hdr in methanogenesis
Paper: Overexpression of 2-mercaptoethanesulfonate biosynthesis genes comDE protects methane-producing archaea from oxidative stress. Alicia M. Salvi, et al. J Bacteriol. 2025 Dec;207(12). PMC12713407, F1

Caption: Roles of coenzyme M and Hdr in methanogenesis. (a) Structure of Coenzyme M, 2-mercatoethanesulfonate. (b) Coenzyme M is essential in methanogenesis, where it serves as a C1-carrier and half of the terminal electron acceptor CoM-S-S-CoB heterodisulfide. Coenzyme M is represented in bold orange text. The methylotrophic methanogenesis pathway is represented in cyan. Acetoclastic methanogenesis is represented in magenta. Reactions common to all methanogenesis pathways are in black arrows. Heterodisulfide reductase, Hdr (shaded oval) reduces the terminal electron acceptor CoM-S-S-CoB using two electrons to regenerate CoM-SH and CoB-SH thiols. (c) Effect of ΔhdrABC deletion on methyltrophic growth. Green indicates upregulated genes and increased metabolic flux; red indicates decreased mRNA transcripts and metabolic flux; gray arrows indicate unchanged mRNA transcript abundance and metabolic flux. (d) Energy conservation reactions in M. acetivorans. CH3CO-CoA, acetyl coenzyme A; CH3-H4MPT, methyl tetrahydromethanopterin; CH3-S-CoM, methyl coenzyme M; CH3-X, methylotrophic substrates such as methanol, methyl sulfides, methylamines, and methoxy compounds; CoB-SH, coenzyme B thiol; CoM-SH, coenzyme M thiol; e-, electrons; Fd, ferredoxin; Fd(red), reduced ferredoxin; F420, deazaflavin cofactor F420; F420(red), reduced F420; MPh, methanophenazine; MPh(red), reduced methanophenazine; ΔµH+, reaction coupled to a transmembrane proton gradient; ΔµNa+, reaction coupled to a transmembrane sodium gradient
